Polylactic Acid-Polyglycolic Acid Copolymer
Mus musculus, Comparative Toxicogenomics Database, MeSH D000077182

Polylactic Acid-Polyglycolic Acid Copolymer analog results in increased expression of protein:
- Ccl2, Il10 (PMID 20851137)

Interactions in context:
- [Nicotine co-treated with Polylactic Acid-Polyglycolic Acid Copolymer] inhibits the reaction [1-Methyl-4-phenyl-1,2,3,6-tetrahydropyridine results in increased expression of CASP3 protein] (PMID 23933227)
- [andrographolide co-treated with Polylactic Acid-Polyglycolic Acid Copolymer] inhibits the reaction [sodium arsenite results in decreased activity of CAT protein] (PMID 26485141)
- [epigallocatechin gallate co-treated with Polylactic Acid-Polyglycolic Acid Copolymer analog] inhibits the reaction [9,10-Dimethyl-1,2-benzanthracene results in increased expression of CDKN1A mRNA] (PMID 23717041)
- [theaflavin co-treated with Polylactic Acid-Polyglycolic Acid Copolymer analog] inhibits the reaction [9,10-Dimethyl-1,2-benzanthracene results in increased expression of CDKN1A mRNA] (PMID 23717041)
- [epigallocatechin gallate co-treated with Polylactic Acid-Polyglycolic Acid Copolymer analog] inhibits the reaction [9,10-Dimethyl-1,2-benzanthracene results in decreased expression of ERCC1 mRNA] (PMID 23717041)
- [theaflavin co-treated with Polylactic Acid-Polyglycolic Acid Copolymer analog] inhibits the reaction [9,10-Dimethyl-1,2-benzanthracene results in decreased expression of ERCC1 mRNA] (PMID 23717041)
- [epigallocatechin gallate co-treated with Polylactic Acid-Polyglycolic Acid Copolymer analog] inhibits the reaction [9,10-Dimethyl-1,2-benzanthracene results in increased expression of GADD45A mRNA] (PMID 23717041)
- [theaflavin co-treated with Polylactic Acid-Polyglycolic Acid Copolymer analog] inhibits the reaction [9,10-Dimethyl-1,2-benzanthracene results in increased expression of GADD45A mRNA] (PMID 23717041)
- [Nicotine co-treated with Polylactic Acid-Polyglycolic Acid Copolymer] inhibits the reaction [1-Methyl-4-phenyl-1,2,3,6-tetrahydropyridine results in decreased expression of GAP43 mRNA] (PMID 23933227)
- [Nicotine co-treated with Polylactic Acid-Polyglycolic Acid Copolymer] inhibits the reaction [1-Methyl-4-phenyl-1,2,3,6-tetrahydropyridine results in decreased expression of GAP43 protein] (PMID 23933227)
- [Polylactic Acid-Polyglycolic Acid Copolymer co-treated with andrographolide] inhibits the reaction [sodium arsenite results in increased activity of GPT protein] (PMID 26485141)
- [Nicotine co-treated with Polylactic Acid-Polyglycolic Acid Copolymer] inhibits the reaction [1-Methyl-4-phenyl-1,2,3,6-tetrahydropyridine results in increased expression of HMOX1 protein] (PMID 23933227)
- [epigallocatechin gallate co-treated with Polylactic Acid-Polyglycolic Acid Copolymer analog] inhibits the reaction [9,10-Dimethyl-1,2-benzanthracene results in increased expression of MDM2 mRNA] (PMID 23717041)
- [theaflavin co-treated with Polylactic Acid-Polyglycolic Acid Copolymer analog] inhibits the reaction [9,10-Dimethyl-1,2-benzanthracene results in increased expression of MDM2 mRNA] (PMID 23717041)
- [Nicotine co-treated with Polylactic Acid-Polyglycolic Acid Copolymer] inhibits the reaction [1-Methyl-4-phenyl-1,2,3,6-tetrahydropyridine results in increased expression of MT3 protein] (PMID 23933227)
- [Nicotine co-treated with Polylactic Acid-Polyglycolic Acid Copolymer] inhibits the reaction [1-Methyl-4-phenyl-1,2,3,6-tetrahydropyridine results in decreased expression of NCAM1 mRNA] (PMID 23933227)
- [Nicotine co-treated with Polylactic Acid-Polyglycolic Acid Copolymer] inhibits the reaction [1-Methyl-4-phenyl-1,2,3,6-tetrahydropyridine results in increased expression of NOS2 protein] (PMID 23933227)
- [epigallocatechin gallate co-treated with Polylactic Acid-Polyglycolic Acid Copolymer analog] inhibits the reaction [9,10-Dimethyl-1,2-benzanthracene results in increased expression of PTGS2 mRNA] (PMID 23717041)
- [theaflavin co-treated with Polylactic Acid-Polyglycolic Acid Copolymer analog] inhibits the reaction [9,10-Dimethyl-1,2-benzanthracene results in increased expression of PTGS2 mRNA] (PMID 23717041)
- [Nicotine co-treated with Polylactic Acid-Polyglycolic Acid Copolymer] inhibits the reaction [1-Methyl-4-phenyl-1,2,3,6-tetrahydropyridine results in decreased expression of TH mRNA] (PMID 23933227)
- [epigallocatechin gallate co-treated with Polylactic Acid-Polyglycolic Acid Copolymer analog] inhibits the reaction [9,10-Dimethyl-1,2-benzanthracene results in increased expression of TRP53 mRNA] (PMID 23717041)
- [Nicotine co-treated with Polylactic Acid-Polyglycolic Acid Copolymer] inhibits the reaction [1-Methyl-4-phenyl-1,2,3,6-tetrahydropyridine results in increased expression of TRP53 protein] (PMID 23933227)
- [theaflavin co-treated with Polylactic Acid-Polyglycolic Acid Copolymer analog] inhibits the reaction [9,10-Dimethyl-1,2-benzanthracene results in increased expression of TRP53 mRNA] (PMID 23717041)
- [epigallocatechin gallate co-treated with Polylactic Acid-Polyglycolic Acid Copolymer analog] inhibits the reaction [9,10-Dimethyl-1,2-benzanthracene results in decreased expression of XRCC1 mRNA] (PMID 23717041)
- [theaflavin co-treated with Polylactic Acid-Polyglycolic Acid Copolymer analog] inhibits the reaction [9,10-Dimethyl-1,2-benzanthracene results in decreased expression of XRCC1 mRNA] (PMID 23717041)
- [epigallocatechin gallate co-treated with Polylactic Acid-Polyglycolic Acid Copolymer analog] inhibits the reaction [9,10-Dimethyl-1,2-benzanthracene results in decreased expression of XRCC3 mRNA] (PMID 23717041)
- [theaflavin co-treated with Polylactic Acid-Polyglycolic Acid Copolymer analog] inhibits the reaction [9,10-Dimethyl-1,2-benzanthracene results in decreased expression of XRCC3 mRNA] (PMID 23717041)

Effects on cell and tissue processes:
- [[Polylactic Acid-Polyglycolic Acid Copolymer co-treated with Apigenin] results in increased reactive oxygen species metabolic process] which results in increased apoptotic mitochondrial changes, in Skin (PMID 24120900)
- [Nicotine co-treated with Polylactic Acid-Polyglycolic Acid Copolymer] affects cell population proliferation, in Embryonic Structures, Mesencephalon, Dopaminergic Neurons, Cells, Cultured (PMID 23933227)
- [Nicotine co-treated with Polylactic Acid-Polyglycolic Acid Copolymer] inhibits the reaction [1-Methyl-4-phenyl-1,2,3,6-tetrahydropyridine results in decreased cell population proliferation], in Embryonic Structures, Mesencephalon, Dopaminergic Neurons, Cells, Cultured (PMID 23933227)
- [epigallocatechin gallate co-treated with Polylactic Acid-Polyglycolic Acid Copolymer analog] inhibits the reaction [9,10-Dimethyl-1,2-benzanthracene results in increased cellular response to DNA damage stimulus], in Skin (PMID 23717041)
- [theaflavin co-treated with Polylactic Acid-Polyglycolic Acid Copolymer analog] inhibits the reaction [9,10-Dimethyl-1,2-benzanthracene results in increased cellular response to DNA damage stimulus], in Skin (PMID 23717041)
- [andrographolide co-treated with Polylactic Acid-Polyglycolic Acid Copolymer] inhibits the reaction [sodium arsenite results in increased glutathione biosynthetic process], in Liver (PMID 26485141)
- [andrographolide co-treated with Polylactic Acid-Polyglycolic Acid Copolymer] inhibits the reaction [sodium arsenite results in increased reactive oxygen species biosynthetic process], in Liver (PMID 26485141)
- [Polylactic Acid-Polyglycolic Acid Copolymer co-treated with Apigenin] results in increased reactive oxygen species metabolic process, in Skin (PMID 24120900)
- [andrographolide co-treated with Polylactic Acid-Polyglycolic Acid Copolymer] inhibits the reaction [sodium arsenite results in increased superoxide dismutase activity], in Liver (PMID 26485141)
